Curated chemical-gene interactions, Comparative Toxicogenomics Database
Organism: Homo sapiens

The compound results in increased expression of mRNA:
- ABCA15P, ABHD16B, ACBD5, ACTL7B, ALKAL2, ANKRD20A12P, AOX1, ARB2BP, ARSK, ATG10, BDNF, BLOC1S5, BRSK1, BTNL3, C13orf42, C1QTNF1, CATSPERT, CBLL2, CCDC17, CD300LG, CD72, CDKL4, CEACAM22P, CFAP77, CGB2, CHST1, CLPSL1, CROT, CT83, DBF4B, DCN, DISC1, DSP, EGFEM1P, ELOVL4, EPHA10, EPHA6, FAAP20, FABP9, FAM110C, FAM230A, FANK1, FAP, FBLN2, FGD2, FNDC7, FOXI1, FRG1-DT, GAB1, GALNT16, GBA3, GDF1, GJA9, GJB3, GRIA1, GRID1, GRM2, H2BC18, HBBP1, HMGA2, HOXB5, HS3ST3B1, IDO2, IFIT1, IL15RA, IQCC, IQCF1, IRX2, JAM2, KDM5A, KITLG, KLB, KLK8, KRTAP27-1, L1CAM-AS1, L2HGDH, LCORL, LINC00376, LINC00473, LINC00518, LINC00620, LINC00696, LINC00900, LINC00910, LINC01097, LINC02120, LINC02743, LINC03040, MBD2, MEDAG, MMP7, MROH2A, MYT1, NBPF25P, NFASC, NKAIN3, NLRP4, NPSR1, OOEP, OR10A6, OR2J2, PABPC5, PANX2, PARD3, PCBP3-AS1, PCDHA8, PCDHB18P, PDHA2, PER3, PFKFB1, PGC, PID1, PIGR, PLCH1, PLG, PLPP4, POU5F2, PPEF1, PPP1R17, PRR23B, PRR27, PRRG1, PRSS55, PTPRF, PUS7L, RAB26, RAB43, RAPGEF5, RBMX2, RGSL1, RHBDL2, SAMD4A-AS1, SAMM50, SCART1, SFTA2, SHISA3, SLC18A1, SLC44A5, SLC6A20, SLC9B1, SMIM22, SMIM34, SPACA5, SPRR1A, SSX2IP, ST6GAL2, ST8SIA4, SULT1C5P, SYN2, TAS2R20 (PMID 37047231)
- TAS2R4, TBX5-AS1, TDRD6, TMEM72, TNFSF11, TRAM1L1, TRIQK, TSPAN15, UPB1, VEGFD, VGLL3, WFDC11, WNT11, XDH, YIF1B, ZBED3-AS1, ZDHHC23, ZNF385D, ZNF43, ZNF566-AS1, ZNF703 (PMID 37047231)
- CYP1A1, CYP2A6, CYP2B6, CYP3A5 (PMID 19326768)
- CYP1A2 (PMID 21784029)
- CYP3A4 (PMID 19249324)
- CYP4A11 (PMID 32040184)
- ESR1 (PMID 24388911)
- TFF1 (PMID 12396874)
- WNT10B (PMID 12437293)

The compound results in decreased expression of mRNA:
- A2ML1, AADACL4, ABCC9, ADAM30, AJAP1, AMOT, ANGPTL1, ANKRD31, ANKRD6, ARPIN, ATP10B, ATP5MGL, B3GALT2, BALR6, BSPH1, C10orf105, C10orf53, C14orf119, C17orf67, C1orf141, CA3, CAPN8, CFAP95-DT, CLEC20A, CLIC6, COL6A4P2, COL8A1, CP, CPXM2, CSN3, CYYR1, DCHS2, DIO1, DTHD1, EDNRB, EFCAB10, EFCAB8, EPX, FABP12, SACK1C, FBXL2, FGFR2, FHL1P1, FOLH1B, FRMPD2, FUNDC2, GATA4, GJA10, GJD2, GPRIN1, GPX8, GREM2, GRIP2, HMCN2, HOXA-AS2, HS6ST3, HSD52, HTR5A-AS1, IFIT1B, IFNA6, IL13RA2, IL1A, ITGB6, KAAG1, KC6, KIAA1549L, KRT40, KRTAP26-1, LEKR1, LHX3, LINC00052, LINC00207, LINC00307, LINC00700, LINC00992, LINC01102, LINC01255, LINC01551, LINC01555, LINC01936, LINC02372, LINC02497, LINC02552, LMOD1, LRRC1, MAPK4, MAPRE3, MGAM, MINAR2, MIR99AHG, MMP13, MXRA5, MYL1, MZF1-AS1, NCKAP5, NPAP1L, NPIPB3, OPN5, OR1L8, OR5D18, OR5E1P, PART1, PBX3-DT, PCDH15, PCDH9, PDGFD, PLA2G10, PLP1, PLPPR4, PROZ, PRUNE2, PRX, PSAPL1, PWRN1, RBMXL2, RD3, REDIC1, RFPL2, RGS5, ROBO1, RPL26L1-AS1, RPL34-DT, RSPH6A, SAMD7, SAXO1, SCN9A, SEMA5B, SGCD, SHTN1, SLC14A1, SLC7A3, SLC9C1, SMIM32, SOX18, SPATA17, SSTR2, SULT1C2, SULT1C4, TAFA3, TBX15, TEX55, THBS2, THSD4, TMEM247, TMEM270, TPK1, TPTE2, TPTE2P3, TRPM8, TRPV3 (PMID 37047231)
- TTTY3, TUBB8, USP29, WBP2NL, WLS, XAGE2, XKR4, ZNF569 (PMID 37047231)
- CDH5 (PMID 36167171)
- ESR1 (PMID 20397420)
- FAS (PMID 30738135)

The compound results in decreased methylation of promoter:
- BDNF, MAPK1, PARD3, ST6GAL2, TDRD6, VEGFD (PMID 37047231)

The compound results in increased activity of protein:
- AK1 (PMID 19326768)
- ERBB2 (PMID 11222871)
- ESR1 (PMID 15064155)
- NR1I2 (PMID 16565514)
- NR1I3 (PMID 21924250)

The compound results in increased expression of mRNA mutant form:
- BCL2, ETV6, IGH, RUNX1 (PMID 28624474)

The compound affects the expression of mRNA:
- CNKSR2, KLHDC8A, SFTPB, STRA6 (PMID 37047231)

The compound results in increased mutagenesis of gene:
- ETV6, IGH, RUNX1 (PMID 28624474)
- KMT2A (PMID 12937054)

The compound results in decreased activity of protein:
- ABCG2 (PMID 23169446)
- AR (PMID 20410157)
- CYP3A4 (PMID 16790556)

The compound binds to protein:
- CAT, ESR1 (PMID 32278787)
- NR1I3 (PMID 31312845)

The compound results in increased expression of protein:
- CYP1A1, CYP1A2 (PMID 21784029)

The compound affects the activity of protein:
- CYP2B6 (PMID 21924250)
- SLC6A3 (PMID 16005927)

The compound results in increased phosphorylation of protein:
- MAPK1, MAPK3 (PMID 30205134)

The compound metabolite binds to protein:
- ESR1 (PMID 20574910)

Interactions in context:
- the compound inhibits the reaction [Aldosterone results in increased expression of ALPL mRNA] (PMID 29149346)
- the compound inhibits the reaction [Progesterone results in increased activity of ALPL protein] (PMID 16326432)
- [Dihydrotestosterone co-treated with the compound] results in decreased expression of AR mRNA (PMID 16857237)
- the compound inhibits the reaction [Dihydrotestosterone results in increased activity of AR protein] (PMID 17980950, 28803809)
- the compound results in decreased activity of [Dihydrotestosterone results in increased activity of AR protein] (PMID 16621434)
- CABP5 gene SNP affects the susceptibility to the compound (PMID 25622337)
- CES1 protein affects the hydrolysis of the compound (PMID 18983829)
- CES1 protein results in increased hydrolysis of the compound (PMID 16359636, 16387282)
- CES2 protein affects the hydrolysis of the compound (PMID 18983829)
- CES2 protein results in increased hydrolysis of the compound (PMID 16359636, 16387282)
- CES2 protein results in increased metabolism of the compound (PMID 19249324)
- the compound inhibits the reaction [Palmitic Acid results in increased expression of CPT1A mRNA] (PMID 30738135)
- [the compound co-treated with NR1I3 protein mutant form] results in increased expression of CYP2B6 mRNA (PMID 31312845)
- CYP2C19 protein results in increased metabolism of the compound (PMID 24548679)
- CYP3A4 protein results in increased metabolism of the compound (PMID 24548679)
- the compound inhibits the reaction [CYP3A4 protein results in increased chemical synthesis of 2-hydroxyestradiol] (PMID 16790556)
- the compound inhibits the reaction [CYP3A4 protein results in increased metabolism of Estradiol] (PMID 16790556)
- [the compound results in increased activity of NR1I2 protein] which results in increased expression of CYP3A4 mRNA (PMID 31312845)
- the compound inhibits the reaction [Palmitic Acid results in increased expression of DDIT3 mRNA] (PMID 30738135)
- the compound binds to and results in increased activity of ESR1 protein (PMID 33049310)
- the compound metabolite binds to and results in increased activity of ESR1 protein (PMID 16395479)
- the compound binds to and results in increased activity of ESR2 protein (PMID 33049310)
- Palmitic Acid inhibits the reaction [the compound results in decreased expression of FAS mRNA] (PMID 30738135)
- [the compound co-treated with INS protein] results in increased phosphorylation of IRS1 protein (PMID 28866332)
- [the compound co-treated with INS protein] results in increased phosphorylation of MAPK1 protein (PMID 28866332)
- [the compound co-treated with INS protein] results in increased phosphorylation of MAPK3 protein (PMID 28866332)
- U 0126 inhibits the reaction [[the compound co-treated with INS protein] results in increased phosphorylation of MAPK1 protein] (PMID 28866332)
- U 0126 inhibits the reaction [[the compound co-treated with INS protein] results in increased phosphorylation of MAPK3 protein] (PMID 28866332)
- KLF10 gene SNP affects the susceptibility to the compound (PMID 25622337)
- 1-(6-((3-methoxyestra-1,3,5(10)-trien-17-yl)amino)hexyl)-1H-pyrrole-2,5-dione inhibits the reaction [the compound results in increased phosphorylation of MAPK1 protein] (PMID 30205134)
- 3,5-dihydroxyphenylglycine promotes the reaction [the compound results in increased phosphorylation of MAPK1 protein] (PMID 30205134)
- bisindolylmaleimide I inhibits the reaction [the compound results in increased phosphorylation of MAPK1 protein] (PMID 30205134)
- N-phenyl-7-(hydroxyimino)cyclopropa(b)chromen-1a-carboxamide inhibits the reaction [the compound results in increased phosphorylation of MAPK1 protein] (PMID 30205134)
- Tetrodotoxin inhibits the reaction [the compound results in increased phosphorylation of MAPK1 protein] (PMID 30205134)
- 1-(6-((3-methoxyestra-1,3,5(10)-trien-17-yl)amino)hexyl)-1H-pyrrole-2,5-dione inhibits the reaction [the compound results in increased phosphorylation of MAPK3 protein] (PMID 30205134)
- 3,5-dihydroxyphenylglycine promotes the reaction [the compound results in increased phosphorylation of MAPK3 protein] (PMID 30205134)
- bisindolylmaleimide I inhibits the reaction [the compound results in increased phosphorylation of MAPK3 protein] (PMID 30205134)
- N-phenyl-7-(hydroxyimino)cyclopropa(b)chromen-1a-carboxamide inhibits the reaction [the compound results in increased phosphorylation of MAPK3 protein] (PMID 30205134)
- Tetrodotoxin inhibits the reaction [the compound results in increased phosphorylation of MAPK3 protein] (PMID 30205134)
- the compound promotes the reaction [MED1 protein binds to NR1I3 protein alternative form] (PMID 31312845)
- the compound promotes the reaction [[4-(5-benzo(1,3)dioxol-5-yl-4-pyridin-2-yl-1H-imidazol-2-yl)benzamide co-treated with LDN 193189] results in decreased expression of NANOG mRNA] (PMID 32949729)
- the compound promotes the reaction [NCOA1 protein binds to NR1I3 protein] (PMID 31312845)
- the compound promotes the reaction [NCOA1 protein binds to NR1I3 protein alternative form] (PMID 31312845)
- the compound promotes the reaction [NR1I3 protein modified form binds to NCOA1 protein] (PMID 21924250)
- the compound promotes the reaction [NCOA3 protein binds to NR1I3 protein] (PMID 31312845)
- the compound inhibits the reaction [Palmitic Acid results in increased expression of NR1H4 mRNA] (PMID 30738135)
- the compound binds to and results in increased activity of NR1I2 protein (PMID 21115097, 33049310)
- the compound binds to and results in increased activity of NR1I3 protein alternative form (PMID 31312845)
- the compound inhibits the reaction [ethyl (5-(diethylglycyl)-10,11-dihydro-5H-dibenzo(b,f)azepin-3-yl)carbamate results in decreased activity of NR1I3 protein] (PMID 31312845)
- the compound inhibits the reaction [Aldosterone affects the localization of NR3C2 protein] (PMID 29149346)
- the compound inhibits the reaction [Aldosterone results in increased activity of NR3C2 protein] (PMID 29149346)
- the compound binds to [NR4A2 protein binds to NR4A2 protein] (PMID 31175960)
- the compound inhibits the reaction [Progesterone results in increased expression of PGR protein] (PMID 16326432)
- the compound inhibits the reaction [Palmitic Acid results in increased expression of PPARA mRNA] (PMID 30738135)
- the compound binds to and results in increased activity of PPARG protein (PMID 33049310)
- PREX1 gene SNP affects the susceptibility to the compound (PMID 25622337)
- the compound inhibits the reaction [SLC6A3 protein results in increased uptake of Dopamine] (PMID 16005927)
- the compound binds to and results in increased activity of THRB protein (PMID 33049310)

Effects on cell and tissue processes:
- the compound inhibits the reaction [INS protein results in increased activation of protein kinase B activity], in Muscle Cells, Cell Line (PMID 28866332)
- U 0126 inhibits the reaction [the compound inhibits the reaction [INS protein results in increased activation of protein kinase B activity]], in Muscle Cells, Cell Line (PMID 28866332)
- the compound affects ATP metabolic process, in Induced Pluripotent Stem Cells (PMID 32949729)
- the compound affects ATP metabolic process, in Neural Stem Cells (PMID 32949729)
- [the compound affects ATP metabolic process] which results in decreased abundance of Adenosine Triphosphate, in Induced Pluripotent Stem Cells (PMID 32949729)
- [the compound affects ATP metabolic process] which results in decreased abundance of Adenosine Triphosphate, in Neural Stem Cells (PMID 32949729)
- Nimodipine inhibits the reaction [the compound results in increased calcium ion export], in Hep G2 Cells, Endoplasmic Reticulum (PMID 30205134)
- the compound results in increased calcium ion export, in Hep G2 Cells, Endoplasmic Reticulum (PMID 30205134)
- Nimodipine inhibits the reaction [the compound affects calcium ion homeostasis], in Hep G2 Cells, Endoplasmic Reticulum (PMID 30205134)
- the compound affects calcium ion homeostasis, in Hep G2 Cells, Endoplasmic Reticulum (PMID 30205134)
- the compound analog results in increased cell death, in Lymphocytes (PMID 27502151)
- the compound results in increased cell death, in Lymphocytes (PMID 27502151)
- the compound analog results in decreased cell population proliferation, in Lymphocytes (PMID 27502151)
- the compound inhibits the reaction [Progesterone results in increased cell population proliferation], in Breast, Epithelial Cells, Cell Line, Tumor (PMID 16326432)
- the compound results in decreased cell population proliferation, in Lymphocytes (PMID 27502151)
- the compound results in increased cellular response to DNA damage stimulus, in Blood (PMID 29741206)
- the compound affects chromosome organization, in Blood (PMID 29741206)
- the compound results in increased membrane depolarization, in Hep G2 Cells (PMID 30205134)
- Tetrodotoxin inhibits the reaction [the compound results in increased membrane depolarization], in Hep G2 Cells (PMID 30205134)
- the compound inhibits the reaction [Aldosterone results in increased mineralocorticoid receptor signaling pathway], in Muscle, Smooth, Vascular, Cells, Cultured (PMID 29149346)
- the compound affects mitotic metaphase, in Blood (PMID 29741206)
- the compound inhibits the reaction [Aldosterone results in increased negative regulation of cell population proliferation], in Liver, Cell Line, Tumor (PMID 29149346)
- the compound results in increased negative regulation of cell population proliferation, in Induced Pluripotent Stem Cells (PMID 32949729)
- the compound results in increased negative regulation of cell population proliferation, in Neural Stem Cells (PMID 32949729)
- the compound results in increased positive regulation of blood-brain barrier permeability, in Cerebral Cortex, Capillaries, Endothelial Cells, Cell Line (PMID 36167171)
- the compound results in increased positive regulation of intracellular estrogen receptor signaling pathway, in Mammary Glands, Human, Cell Line (PMID 25449125)
- the compound inhibits the reaction [INS protein results in increased protein localization to plasma membrane], in Muscle Cells, Cell Line (PMID 28866332)
- the compound inhibits the reaction [[INS protein results in increased protein localization to plasma membrane] which affects the localization of SLC2A4 protein], in Muscle Cells, Cell Line (PMID 28866332)
- the compound results in increased reactive oxygen species biosynthetic process, in Hep G2 Cells (PMID 30205134)
- the compound affects telomere maintenance, in Mouth Mucosa (PMID 23774483)
- the compound promotes the reaction [Palmitic Acid results in increased triglyceride biosynthetic process], in Hep G2 Cells (PMID 30738135)
- the compound results in increased xenobiotic transport across blood-brain barrier, in Cerebral Cortex, Capillaries, Endothelial Cells, Cell Line (PMID 36167171)

Compound: Permethrin (MeSH D026023)
